Organism: Homo sapiens
Source: iPTMnet

Substrates (phosphorylation sites) (1):
- MAP2K1 (mitogen-activated protein kinase kinase 1): S24 (neXtProt); S72 (neXtProt); PMID 21441910

Enzyme: KSR2 (kinase suppressor of ras 2)
